THAP5 (THAP domain containing 5)
Signalling relations curated in SPIKE. Organism: Homo sapiens.

Interacts with: SKIL (Y2H) [PMID 15231748]